Pathway: L-leucine biosynthesis
Organism: Nitratidesulfovibrio vulgaris (strain ATCC 29579 / DSM 644 / CCUG 34227 / NCIMB 8303 / VKM B-1760 / Hildenborough) (Desulfovibrio vulgaris)

Class: Amino-acid biosynthesis

Sub-pathway: L-leucine from 3-methyl-2-oxobutanoate
Step 2 of 4: 3-isopropylmalate dehydratase large subunit, gene leuC (DVU_2982), UniProt Q726X4, EC 4.2.1.33
  (2R,3S)-3-isopropylmalate = (2S)-2-isopropylmalate [RHEA:32287]
  Cofactors: [4Fe-4S] cluster
  Evidence for the pathway: by sequence model
Step 2 of 4: 3-isopropylmalate dehydratase small subunit, gene leuD (DVU_2983), UniProt Q726X3, EC 4.2.1.33
  (2R,3S)-3-isopropylmalate = (2S)-2-isopropylmalate [RHEA:32287]
  Evidence for the pathway: by sequence model
Step 3 of 4: 3-isopropylmalate dehydrogenase, gene leuB (DVU_2985), UniProt Q726X1, EC 1.1.1.85
  (2R,3S)-3-isopropylmalate + NAD(+) = 4-methyl-2-oxopentanoate + CO2 + NADH [RHEA:32271]
  Cofactors: Mg(2+), Mn(2+)
  Location: Cytoplasm
  Evidence for the pathway: by sequence model
